L-threonine biosynthesis in Shigella flexneri

Class: Amino-acid biosynthesis

Sub-pathway: L-threonine from L-aspartate
Step 2 of 5: Aspartate-semialdehyde dehydrogenase, gene asd (SF3456), UniProt P0A9R1, EC 1.2.1.11
  L-aspartate 4-semialdehyde + phosphate + NADP(+) = 4-phospho-L-aspartate + NADPH + H(+) [RHEA:24284]
  Function: Catalyzes the NADPH-dependent formation of L-aspartate-semialdehyde (L-ASA) by the reductive dephosphorylation of L-aspartyl-4-phosphate.
  Evidence for the pathway: by sequence model
Step 4 of 5: Homoserine kinase, gene thrB (SF0003), UniProt Q83MH9, EC 2.7.1.39
  L-homoserine + ATP = O-phospho-L-homoserine + ADP + H(+) [RHEA:13985]
  Location: Cytoplasm
  Evidence for the pathway: by sequence model
